fli1 (ZFIN:ZDB-GENE-980526-426)
GO-CAM causal activity model. Organism: Danio rerio.

Annotated activities:
- fli1 acts causally upstream of or within positive regulation of DNA-templated transcription [mutant phenotype: PMID 15893977]
- fli1 acts causally upstream of or within angiogenesis [genetic interaction: PMID 18832752]
- fli1 acts causally upstream of or within blood vessel morphogenesis [genetic interaction: PMID 17125762]